Reaction: 2-acylglycerol acylhydrolase
KEGG reaction R01352

Equation
2-Acylglycerol + H2O <=> Glycerol + Fatty acid

Compounds
H2O (C00001, H2O)
Glycerol (C00116, C3H8O3)
Fatty acid (C00162, CHO2R)
2-Acylglycerol (C02112, C4H7O4R)

Substrate-product pairs
Glycerol / 2-Acylglycerol (RC00037)
Fatty acid / 2-Acylglycerol (RC00094)

Enzymes
acylglycerol lipase (EC 3.1.1.23)

Orthologs
abhydrolase domain-containing protein 6 (ABHD6, K13700): human ABHD6
abhydrolase domain-containing protein 12 (ABHD12, K13704): human ABHD12

Comment
see R01351 (1-acyl type reaction)
